MNXR158007: 3 hydroxyacyl CoA dehydrogenase 3 oxophenyoctanoyl CoA

Reaction: 3 Hydroxyphenyloctanoyl CoA + NAD(+) = 3 Oxophenyloctanoyl CoA + NADH
Not balanced or not checked.
Compounds:
- 3 Hydroxyphenyloctanoyl CoA (MNXM1091831; biggM:3hpoctacoa)
- NAD(+) (MNXM8; chebi:57540), C21H26N7O14P2, charge -1, SMILES NC(=O)C1=CC=C[N+]([C@@H]2O[C@H](COP(=O)([O-])OP(=O)([O-])OC[C@H]3O[C@@H](N4C=NC5=C4N=CN=C5N)[C@H](O)[C@@H]3O)[C@@H](O)[C@H]2O)=C1
- 3 Oxophenyloctanoyl CoA (MNXM1091908; biggM:3opoctacoa)
- NADH (MNXM10; chebi:57945), C21H27N7O14P2, charge -2, SMILES NC(=O)C1=CN([C@@H]2O[C@H](COP(=O)([O-])OP(=O)([O-])OC[C@H]3O[C@@H](N4C=NC5=C4N=CN=C5N)[C@H](O)[C@@H]3O)[C@@H](O)[C@H]2O)C=CC1

The same reaction in each source database:
- BiGG HACD14i (3 hydroxyacyl CoA dehydrogenase 3 oxophenyoctanoyl CoA): H+ + Nicotinamide adenine dinucleotide - reduced + 3 Oxophenyloctanoyl CoA = Nicotinamide adenine dinucleotide + 3 Hydroxyphenyloctanoyl CoA
